SMCC complex
Homo sapiens, CORUM

Several identical subunits appear in protein complexes like DRIP/ARC, CRSP, NAT, PC2, SMCC and Mediator, indicating that unique classes of transcription activators may share common sets or subsets of cofactors. In SMCC two, up to now uncharacterized members of the complex have been additionally isolated: TRAP97 and TRAP93.

Synonyms: SRB/MED-containing cofactor complex
Functions: protein binding; nucleus; regulation of DNA-templated transcription; regulation of DNA-binding transcription factor activity; regulation of RNA biosynthetic process
Purification: affinity chromatography technology
Reference: PMID 10198638

Subunits (14):
- CDK8 (cyclin dependent kinase 8): Cyclin-dependent kinase 8
- MED1 (mediator complex subunit 1): Mediator of RNA polymerase II transcription subunit 1
- MED12 (mediator complex subunit 12): Mediator of RNA polymerase II transcription subunit 12
- MED17 (mediator complex subunit 17): Mediator of RNA polymerase II transcription subunit 17
- THRAP3 (thyroid hormone receptor associated protein 3): Thyroid hormone receptor-associated protein 3
- MED6 (mediator complex subunit 6): Mediator of RNA polymerase II transcription subunit 6
- MED14 (mediator complex subunit 14): Mediator of RNA polymerase II transcription subunit 14
- MED21 (mediator complex subunit 21): Mediator of RNA polymerase II transcription subunit 21
- MED27 (mediator complex subunit 27): Mediator of RNA polymerase II transcription subunit 27
- MED16 (mediator complex subunit 16): Mediator of RNA polymerase II transcription subunit 16
- MED24 (mediator complex subunit 24): Mediator of RNA polymerase II transcription subunit 24
- MED13 (mediator complex subunit 13): Mediator of RNA polymerase II transcription subunit 13
- MED4 (mediator complex subunit 4): Mediator of RNA polymerase II transcription subunit 4
- CCNC (cyclin C): Cyclin-C
